# MMP endo-(1,4)-3-O-methyl-alpha-D-mannosidase
EC 3.2.1.221
Class: Hydrolases > Glycosylases > Glycosidases, i.e. enzymes that hydrolyse O- and S-glycosyl compounds
Systematic name: (1,4)-3-O-methyl-alpha-D-mannan 4-alpha-3-O-methyl-D-mannohydrolase
Also called: MMP alpha-(1->4)-endomannosidase; mmpH (gene name)

[Reaction]
* Endohydrolysis of 3-O-methyl-alpha-D-mannosyl-(1->4)-3-O-methyl-D-mannose linkages within (1,4)-3-O-methyl-alpha-D-mannnan substrates

[Comment]
* The enzyme, present in mycobacterial species that produce 3-O-methylmannose polysaccharide (MMP), is involved in recycling and biosynthesis of the polymer. The enzyme has been shown to cleave substrates in the range of 11--14 mannose residues.

[Orthologs]
* MMP endo-(1,4)-3-O-methyl-alpha-D-mannosidase (mmpH, K27194)

[History]
* EC 3.2.1.221 created 2023

[References]
* Maranha A et al. Self-recycling and partially conservative replication of mycobacterial methylmannose polysaccharides. Commun Biol 6:108 (2023) PMID:36707645
